TRIM32 (tripartite motif containing 32)
Homo sapiens, PhosphoSitePlus regulatory sites

Protein type: EC 6.3.2.-; EC 6.3.2.19; Ligase; UBIQUITIN LIGASE; Ubiquitin conjugating system; Ubiquitin ligase
UniProt: Q13049

Modified sites with a known effect (9):
- K50 ubiquitylation: ICRQCLEkLLASSIN | domain zf-RING_UBOX | function: protein degradation; intracellular localization | process: autophagy, induced | PMID 33999923
- S55 phosphorylation: LEKLLASsINGVRCP | function: ubiquitination | process: autophagy, induced; apoptosis, inhibited | note: induces ATG7 ubiquitination | PMID 37943659
- K247 acetylation: DYFLAKIkQADVALL | function: protein degradation; intracellular localization | process: autophagy, induced | PMID 33999923
- S328 phosphorylation: TFREMDMsPEEVVAS | function: molecular association, regulation; intracellular localization; phosphorylation | process: carcinogenesis, induced; cell growth, induced; cell growth, inhibited; transcription, altered; signaling pathway regulation | protein binding: KPNA4 (induced); PIN1 (induced) | note: promotes Asymmetric Cell Division ; induces STAT3 phosphorylation, thus regulating the CDK2/TRIM32/STAT3 pathway | PMID 25100564; 37734566
- S335 phosphorylation: SPEEVVAsPRASPAK | function: intracellular localization | process: cell growth, inhibited | note: promotes Asymmetric Cell Division | PMID 25100564
- S339 phosphorylation: VVASPRAsPAKQRGP | function: molecular association, regulation; intracellular localization; phosphorylation | process: carcinogenesis, induced; cell growth, induced; cell growth, inhibited; transcription, altered; signaling pathway regulation | protein binding: KPNA4 (induced); PIN1 (induced) | note: promotes Asymmetric Cell Division ; induces STAT3 phosphorylation, thus regulating the CDK2/TRIM32/STAT3 pathway | PMID 25100564; 37734566
- K401 ubiquitylation: RIQVFTRkGFLKEIR | function: protein degradation; intracellular localization | process: autophagy, induced | PMID 33999923
- Y528 phosphorylation: CDAEGTVyFTQGLGL | function: molecular association, regulation | process: carcinogenesis, induced; cell growth, induced; transcription, induced | protein binding: STAT3 (induced) | note: binding to STAT3 inhibits STAT3-TC45 binding thus inducing STAT3 phosphorylation | PMID 35091679
- S651 phosphorylation: SYHLRRYsTP_____ | function: molecular association, regulation; ubiquitination; intracellular localization; protein conformation | process: cell growth, induced | protein binding: 14-3-3 eta (induced) | note: 14-3-3 binding prevents both TRIM32 autoubiquitylation and TRIM32 transubiquitylation | PMID 23444366
